Protein ubiquitination in Chlorocebus tantalus (Tantalus monkey) (Cercopithecus tantalus)

Class: Protein modification

Member: Tripartite motif-containing protein 5, gene TRIM5, UniProt Q5C8U3, EC 2.3.2.27
  S-ubiquitinyl-[E2 ubiquitin-conjugating enzyme]-L-cysteine + [acceptor protein]-L-lysine = [E2 ubiquitin-conjugating enzyme]-L-cysteine + N(6)-ubiquitinyl-[acceptor protein]-L-lysine.
  Location: Cytoplasm. Nucleus
